Hydrogenase-2 small chain (hybO, b2997, UniProt P69741); also called HYD2, Membrane-bound hydrogenase 2 small subunit, NiFe hydrogenase

Organism: Escherichia coli K-12 MG1655
EC: 1.12.99.6
Location: Cell membrane; Peripheral membrane protein; Periplasmic side. Periplasm
General function: Involved in NADH dehydrogenase (ubiquinone) activity
Specific function: This is one of three E.coli hydrogenases synthesized in response to different physiological conditions. HYD2 is involved in hydrogen uptake

Reactions:
2,4-Diamino-6-nitrotoluene <=> 2,4-Diamino-6-hydroxylaminotoluene
Hydrogen (gas) + Acceptor <=> Reduced acceptor
2 Hydrogen ion + Hydrogen (gas) + Menaquinone 8 => Menaquinol 8 + 2 Hydrogen ion

Pathways:
Microbial metabolism in diverse environments (ec01120); Trinitrotoluene degradation (ec00633)

Metabolites:
2-Demethylmenaquinol 8; 2-Demethylmenaquinone 8; Hydrogen (gas); Hydrogen ion; Menaquinol 8; Ubiquinol-8; Ubiquinone-8

Gene Ontology:
Component: ferredoxin hydrogenase complex; macromolecular complex; protein complex
Function: 4 iron, 4 sulfur cluster binding; binding; catalytic activity; cofactor binding; ferredoxin hydrogenase activity; iron-sulfur cluster binding; metal cluster binding; NADH dehydrogenase (quinone) activity; NADH dehydrogenase (ubiquinone) activity; NADH dehydrogenase activity; oxidoreductase activity; oxidoreductase activity, acting on hydrogen as donor; oxidoreductase activity, acting on hydrogen as donor, iron-sulfur protein as acceptor; oxidoreductase activity, acting on NADH or NADPH; quinone binding
Process: metabolic process; oxidation reduction

References:
PMID 9278503, PMID 16738553, PMID 9738917, PMID 17218314